Organism: Arabidopsis thaliana
Source: AraCyc PMN 17

Reactions in order:
1. a ceramide + H2O => a sphingoid base + a fatty acid (EC 3.5.1.23)
   no enzyme is linked to this step in the database
2. a sphingoid base + ATP => a sphingoid 1-phosphate + ADP + H+ (EC 2.7.1.91)
   enzyme: sphingosine kinase, encoded by AT4G21534
   enzyme: sphingoid base kinase, encoded by AT4G21540
3. a sphingoid 1-phosphate => O-phosphoethanolamine + an aldehyde
   enzyme: sphingoid 1-phosphate lyase, encoded by AT1G27980; evidence: PMID 17635905. Note: The Arabidopsis gene AtDPL1 (At1G27980, encoding a dihydrosphingosine-1-phosphate lyase (DPL)) was heterologously expressed in yeast Dpl1p, a DPL knock out mutant. AtDPL1 was shown to restore free LCB and LCB-P levels in the mutant to those observed in wild type yeast, demonstrating an in vivo role of the AtDPL1. The enzyme activity of the heterologously expressed AtDPL1 was further assayed in vitro. In addition to dihydrosphingosine-1-phosphate, AtDPL1 also degraded a wide range of other LCB-Ps, including phytosphingosine phosphate, sphingosine phosphate, sphinga-4,8-dienine phosphate and 4-hydroxysphing-8-enine phosphate. The in planta role of AtDPL1 was investigated using an Arabidopsis AtDPL1 knockout mutant. Loss of function of DPL would result in an increased accumulation of LCB-Ps. As expected, 4-hydroxysphing-8-enine phosphate level was found significantly increased in the mutant.

Genes (6): SPHK2, SPHK1, DPL1, AT2G38010, AT5G58980, AT1G07380

The pathway described above is: ceramide degradation (generic)

Identifier: PWY-6483
Pathway class: Ceramide and Sphingolipid Recycling and Degradation
References: PMID 20028469, 18547394, 17635905

Summary:
Supporting evidence for this pathway in Arabidopsis thaliana col: Enzyme(s) that catalyzes one or more of the key reactions in this pathway were predicted in Arabidopsis thaliana col. Summary from MetaCyc: General Background Sphingolipids are ubiquitous cell components present in eukaryotes and bacteria. A sphingolipid molecule is typically composed of a long-chain base (LCB, also known as sphingoid base), an amide linked fatty acyl chain, and a polar head. Ceramides (without a polar head group), glycosylceramides, and glycosylinositolphosphoceramides (GIPCs) are the predominant plant sphingolipids. Sphingomyelin, with phosphocholine as the polar head group, is the major sphingolipid in animals. Yeast contains predominantly inositolphosphoceramides (reviewed in [PMID 20028469]. Some physiological roles of sphingolipids have been determined. Ceramides have been well known as inducers of programmed cell death in animal cells, and the same role was evidenced in plants (reviewed in [PMID 20028469]). In plants, GIPCs are involved in maintaining Golgi and ER integrity, in symbiosis, and function as GPI anchors for proteins (reviewed in [PMID 20028469]). Glycosylsphingolipids play roles in increasing plasma membrane stability, reducing ion permeability and pathogenesis. They were also implicated in chilling and freezing tolerance, as well as drought tolerance in plants (reviewed in [PMID 20028469]). Free LCBs (sphingoids) and phosphorylated LCBs (LCB-Ps, sphingoid 1-phosphates) were implicated as mediators of cellular responses. Like ceramides, LCBs were shown to promote programmed cell death in mammalian and plant cells. LCB-Ps were shown to be signaling intermediates in various cellular responses such as proliferation, differentiation, and cytoskeleton organization (reviewed in [PMID 20028469]). About This Pathway Ceramides are degraded by ceramidases. Ceramidases hydrolyze the N-acyl linkage between the long chain bases and the fatty acyl moieties. Ceramidases have been well characterized from human, yeast and a number of other organisms. The only characterized plant ceramidase is a rice ceramidase which however did not act with any of the predominant plant ceramides in vitro [PMID 18547394]. Expressing the rice ceramidase in a yeast mutant increased the yeast endogenous phytoceramide level, which indicated a reverse ceramidase activity of the rice enzyme. The in planta role of this plant ceramidase is unclear. Free long chain bases liberated from ceramides are further degraded into corresponding aldehydes and a phosphorylethanolamine via the intermediate long chain base 1-phosphates.
